H19 (Homo sapiens): relations recorded in Comparative Toxicogenomics Database
This database curates links between chemicals and genes. Its gene-to-gene pairs are inferred by rule, often only because both genes are linked to the same chemical, so the cited papers may not show a direct effect.

H19 has its expression controlled by INS [PMID 28628672].
H19 has its state changed by ADIPOQ [PMID 17962382, 19081562]; AKR1C3 [PMID 17962382, 19010312, 20036328]; BMP15 [PMID 17962382, 22366471]; BMP2 [PMID 17962382, 23313114]; CGA [PMID 17962382, 19501113, 20378682, 22451503]; CGB3 [PMID 8263139, 17962382, 18191855, 19368227, 20130263, 22429990 and 2 more]; CGB5 [PMID 8263139, 17962382, 18191855, 19368227, 20130263, 22429990 and 2 more]; CGB8 [PMID 8263139, 17962382, 18191855, 19368227, 20130263, 22429990 and 2 more]; COMT [PMID 15288375, 17962382]; CYP19A1 [PMID 9435150, 16024248, 16030167, 16054388, 16569475, 17962382 and 4 more]; CYP1A1 [PMID 17962382, 31374317]; CYP2C19 [PMID 9714305, 17962382]; ESR1 [PMID 16061840, 17962382]; ESRRA [PMID 17962382, 20351196]; FGF8 [PMID 17962382]; FGF9 [PMID 17962382, 22798350]; FSHB [PMID 8263139, 17028438, 17962382, 18535249, 19081562, 19501113 and 12 more]; GDF9 [PMID 17962382, 22366471]; HSD17B1 [PMID 16054388, 17962382, 18855374]; HSD17B12 [PMID 16166196, 17280614, 17641292, 17962382]; HSD17B2 [PMID 16054388, 17962382]; HSD17B4 [PMID 16054388, 17962382]; HSD17B7 [PMID 16054388, 17962382]; IGF1 [PMID 17656051, 17962382, 19081562, 21239528, 21315524, 22798350 and 2 more]; IGF2 [PMID 17962382, 24055520].
H19 has its state changed by LHB [PMID 8263139, 17962382, 19394185, 23433069]; NAMPT [PMID 17962382, 23315983]; PRL [PMID 2943108, 12650681, 17962382]; SULT1E1 [PMID 17962382]; TGFB1 [PMID 17962382, 18635743]; TNF [PMID 16030167, 17962382].
H19 is affected by 17beta-estradiol [PMID 17962382, 21185374, 25321415]; 2,3,7,8-tetrachlorodibenzodioxine [PMID 22574217]; 2-methylcholine [PMID 21179406]; 3-isobutyl-1-methyl-7H-xanthine [PMID 28628672]; 4,4'-sulfonyldiphenol [PMID 31601247]; 5-aza-2'-deoxycytidine [PMID 19559774, 21095227]; Arsenic [PMID 32525701]; CGP 52608 [PMID 28238834]; CH-223191 [PMID 29704546]; CHIR 99021 [PMID 31711903]; N,N-diethyl-m-toluamide [PMID 28991164]; Nutlin-3 [PMID 25860607]; Resveratrol [PMID 25888808]; aflatoxin B1 [PMID 27153756]; aldehyde [PMID 25014914]; all-trans-retinoic acid [PMID 16604517, 21934132]; arsenite(3-) [PMID 23974009]; benzo[a]pyrene [PMID 27901495, 31255691, 32234424]; benzo[a]pyrene diol epoxide I [PMID 19150397, 20018196]; bisphenol A [PMID 28628672]; butanal [PMID 26079696]; cadmium atom [PMID 31082282, 31082426]; cantharidin [PMID 31945315]; cisplatin [PMID 27392435]; cosmetic [PMID 33325755].
H19 is affected by curcumin [PMID 18348204]; cyclosporin A [PMID 27989131]; dexamethasone [PMID 28628672]; dibenzo[a,l]pyrene [PMID 31255691]; dicrotophos [PMID 28302478]; doxorubicin [PMID 29803840]; fipronil [PMID 28991164]; flame retardant [PMID 33325755]; fonofos [PMID 22847954]; formaldehyde [PMID 28937961]; indometacin [PMID 28628672]; lead(0) [PMID 26115033]; malathion [PMID 37047231]; melittin [PMID 34375656]; nickel atom [PMID 25583101]; paracetamol [PMID 26690555]; parathion [PMID 22847954]; pentanal [PMID 26079696]; perfluorooctanoic acid [PMID 33325755]; phytoestrogen [PMID 33325755]; plasticiser [PMID 33325755]; propanal [PMID 26079696]; propofol [PMID 35238236]; raloxifene hydrochloride [PMID 21185374]; silicon dioxide [PMID 25895662].
H19 is affected by sodium arsenite [PMID 26735578, 27287256, 34032870]; tamoxifen [PMID 17962382]; terbufos [PMID 22847954]; triclosan [PMID 30510588]; valproic acid [PMID 25979313, 29154799].
H19 is in a complex with ESR1; NCOA1; NCOA2; NCOA3; RORA.